MNXR102768: PI4P5K 16 0 18 0

Reaction: Pail345p hs 16 0 18 0 (MNXM147545) + ADP (MNXM40333) = Pail45p hs 16 0 18 0 (MNXM147559) + ATP (MNXM3)
Not balanced or not checked.
Compounds:
- Pail345p hs 16 0 18 0 (MNXM147545; biggM:pail345p_hs_16_0_18_0)
- ADP (MNXM40333; chebi:456216), C10H12N5O10P2, charge -3, SMILES NC1=NC=NC2=C1N=CN2[C@@H]1O[C@H](COP(=O)([O-])OP(=O)([O-])[O-])[C@@H](O)[C@H]1O
- Pail45p hs 16 0 18 0 (MNXM147559; biggM:pail45p_hs_16_0_18_0)
- ATP (MNXM3; chebi:30616), C10H12N5O13P3, charge -4, SMILES NC1=NC=NC2=C1N=CN2[C@@H]1O[C@H](COP(=O)([O-])OP(=O)([O-])OP(=O)([O-])[O-])[C@@H](O)[C@H]1O

The same reaction in each source database:
- BiGG PI4P5K_16_0_18_0 (PI4P5K 16 0 18 0): ADP C10H12N5O10P2 + H+ + Pail345p hs 16 0 18 0[c] = ATP C10H12N5O13P3 + Pail45p hs 16 0 18 0[c]
